# phoE

Organism: Escherichia coli K-12 MG1655
Source: RegulonDB 14.5
Location: 259045-260100, reverse strand
Promoter sequences: the transcription start is the capital letter

Genes in order:
1. phoE (b0241): outer membrane porin PhoE

Transcription units:
- phoE, from promoter phoEp (sigma70), start -58 from phoE, sequence ttttaagaatattattaatctgtaatatatctttaacaatctcaggttaaaaactttcctGttttcaacgggactctcccg; activated by PhoB-phosphorylated; repressed by MicF. Unrated evidence, PMID 2676981, 23274360.
